Pathway: betaine biosynthesis via choline pathway
Organism: Yersinia pestis

Class: Amine and polyamine biosynthesis

Regulator: HTH-type transcriptional regulator BetI, gene betI (YPO1167), UniProt Q8ZGV8
  Function: Repressor involved in the biosynthesis of the osmoprotectant glycine betaine. It represses transcription of the choline transporter BetT and the genes of BetAB involved in the synthesis of glycine betaine (By similarity).

Sub-pathway: betaine aldehyde from choline (cytochrome c reductase route)
Step 1 of 1: Oxygen-dependent choline dehydrogenase, gene betA (YPO1165), UniProt Q8ZGW0, EC 1.1.99.1, 1.2.1.8
  choline + A = betaine aldehyde + AH2 [RHEA:17433]
  betaine aldehyde + NAD(+) + H2O = glycine betaine + NADH + 2 H(+) [RHEA:15305]
  Cofactors: FAD
  Function: Involved in the biosynthesis of the osmoprotectant glycine betaine. Catalyzes the oxidation of choline to betaine aldehyde and betaine aldehyde to glycine betaine at the same rate.
  Evidence for the pathway: by sequence model

Sub-pathway: betaine from betaine aldehyde
Step 1 of 1: Betaine aldehyde dehydrogenase, gene betB (YPO1166), UniProt Q8ZGV9, EC 1.2.1.8
  betaine aldehyde + NAD(+) + H2O => glycine betaine + NADH + 2 H(+) [RHEA:15305]
  Cofactors: K(+)
  Function: Involved in the biosynthesis of the osmoprotectant glycine betaine. Catalyzes the irreversible oxidation of betaine aldehyde to the corresponding acid.
  Evidence for the pathway: by sequence model
